5-nitro-2-(3-phenylpropylamino)benzoic acid
Rattus norvegicus, Comparative Toxicogenomics Database, MeSH C058176

5-nitro-2-(3-phenylpropylamino)benzoic acid results in decreased activity of protein:
- Cftr (PMID 15389550)

Effects on cell and tissue processes:
- 5-nitro-2-(3-phenylpropylamino)benzoic acid inhibits the reaction [SCT protein results in increased epithelial fluid transport], in Bile Ducts, Epithelium, Cells, Cultured (PMID 18988797)
- 5-nitro-2-(3-phenylpropylamino)benzoic acid inhibits the reaction [[Sodium Chloride deficiency results in increased hypotonic response] which results in increased secretion of Taurine], in Hippocampus (PMID 11512036)
- 5-nitro-2-(3-phenylpropylamino)benzoic acid inhibits the reaction [rutecarpine results in increased positive regulation of voltage-gated chloride channel activity], in Colon, Intestinal Mucosa (PMID 18187619)
- 5-nitro-2-(3-phenylpropylamino)benzoic acid results in increased positive regulation of voltage-gated potassium channel activity involved in ventricular cardiac muscle cell action potential repolarization, in Heart Ventricles, Myocytes, Cardiac, Cells, Cultured (PMID 17303647)
- Cesium inhibits the reaction [5-nitro-2-(3-phenylpropylamino)benzoic acid results in increased positive regulation of voltage-gated potassium channel activity involved in ventricular cardiac muscle cell action potential repolarization], in Heart Ventricles, Myocytes, Cardiac, Cells, Cultured (PMID 17303647)
- Chlorides inhibits the reaction [5-nitro-2-(3-phenylpropylamino)benzoic acid results in increased positive regulation of voltage-gated potassium channel activity involved in ventricular cardiac muscle cell action potential repolarization], in Heart Ventricles, Myocytes, Cardiac, Cells, Cultured (PMID 17303647)
- Genistein inhibits the reaction [5-nitro-2-(3-phenylpropylamino)benzoic acid results in increased positive regulation of voltage-gated potassium channel activity involved in ventricular cardiac muscle cell action potential repolarization], in Heart Ventricles, Myocytes, Cardiac, Cells, Cultured (PMID 17303647)
- lavendustin A inhibits the reaction [5-nitro-2-(3-phenylpropylamino)benzoic acid results in increased positive regulation of voltage-gated potassium channel activity involved in ventricular cardiac muscle cell action potential repolarization], in Heart Ventricles, Myocytes, Cardiac, Cells, Cultured (PMID 17303647)
- N-(2-(4-bromocinnamylamino)ethyl)-5-isoquinolinesulfonamide inhibits the reaction [5-nitro-2-(3-phenylpropylamino)benzoic acid results in increased positive regulation of voltage-gated potassium channel activity involved in ventricular cardiac muscle cell action potential repolarization], in Heart Ventricles, Myocytes, Cardiac, Cells, Cultured (PMID 17303647)
- 5-nitro-2-(3-phenylpropylamino)benzoic acid inhibits the reaction [rutecarpine results in increased transepithelial chloride transport], in Colon, Intestinal Mucosa (PMID 18187619)
